Organism: Pseudomonas aeruginosa PAO1
Location: Cytoplasmic Membrane
General function: transport
Specific function: transporter activity

## Gene Ontology
Component: membrane
Function: transporter activity
Process: transport

Protein: probable permease of ABC transporter (PA0138)